Organism: Homo sapiens

Regulation collected from pathway and interaction resources:
- HIF1A (Hypoxia-inducible factor 1-alpha) regulates transcription of [this gene product] [HTRIdb; PMID 19828020]
- Transcription factors without a cited paper, each regulates transcription of [this gene product]: STAT1 [KEGG, PAZAR, DoRothEA confidence A]

Intercellular roles and location: intracellular

Target: ZNF425
Identifier: Q6IV72
Protein name: Zinc finger protein 425